One subsystem of Published model T_Maritima, a genome-scale metabolic model of Thermotoga maritima MSB8: 1 reaction and 3 genes.
The model file names no subsystems; reactions are grouped by the subsystem or pathway that their identifiers have in BiGG, VMH, KEGG or MetaCyc, so a group may be only a fragment of its pathway.

reaction | equation | compartment | EC | gene rule | PMID
2-dehydro-3-deoxy-phosphogluconate aldolase | 4-Hydroxy-2-oxoglutarate ⇌ Glyoxylate + Pyruvate | cytoplasm | 4.1.3.16, 4.1.3.42 | (TM_0128 and TM_0880) or TM_0066 | -

Subsystem: Glyoxylate and dicarboxylate metabolism